Reaction catalysed:
- N-formyl-L-kynurenine + H2O = L-kynurenine + formate + H(+)
Rhea reactions: N-formyl-L-kynurenine + H2O = L-kynurenine + formate + H(+) (RHEA:13009)
Cofactors recorded on its proteins: Zn(2+) (54)
Pathways recorded on its proteins:
- Amino-acid degradation; L-tryptophan degradation via kynurenine pathway; L-kynurenine from L-tryptophan (66)
- Secondary metabolite metabolism (1)
- Siderophore biosynthesis; quinolobactin biosynthesis (1)

Swiss-Prot proteins (67 in 67 organisms):
- Aspergillus versicolor: avaC (P9WEK4)
- Bacillus anthracis: kynB (Q81PP9)
- Bacillus cereus (strain ATCC 10987 / NRS 248): kynB (Q736W4)
- Bacillus cereus (strain ATCC 14579 / DSM 31 / CCUG 7414 / JCM 2152 / NBRC 15305 / NCIMB 9373 / NCTC 2599 / NRRL B-3711): kynB (Q81CK1)
- Bacillus cereus (strain ZK / E33L): kynB (Q63AJ1)
- Bacillus cytotoxicus (strain DSM 22905 / CIP 110041 / 391-98 / NVH 391-98): kynB (A7GPY2)
- Bacillus mycoides (strain KBAB4) (Bacillus weihenstephanensis): kynB (A9VHP8)
- Bacillus thuringiensis (strain Al Hakam): kynB (A0REX1)
- Bacillus thuringiensis subsp. konkukian (strain 97-27): kynB (Q6HHX8)
- Bordetella avium (strain 197N): kynB (Q2KXW3)
- Bordetella bronchiseptica (strain ATCC BAA-588 / NCTC 13252 / RB50) (Alcaligenes bronchisepticus): kynB (Q7WHE9)
- Bordetella pertussis (strain Tohama I / ATCC BAA-589 / NCTC 13251): kynB (Q7VYS5)
- Bordetella petrii (strain ATCC BAA-461 / DSM 12804 / CCUG 43448 / CIP 107267 / Se-1111R): kynB (A9IU29)
- Burkholderia ambifaria (strain ATCC BAA-244 / DSM 16087 / CCUG 44356 / LMG 19182 / AMMD) (Burkholderia cepacia (strain AMMD)): kynB (Q0BCE2)
- Burkholderia ambifaria (strain MC40-6): kynB (B1YVH0)
- Burkholderia cenocepacia (strain ATCC BAA-245 / DSM 16553 / LMG 16656 / NCTC 13227 / J2315 / CF5610) (Burkholderia cepacia (strain J2315)): kynB (B4E9I9)
- Burkholderia cenocepacia (strain HI2424): kynB (A0KA00)
- Burkholderia lata (strain ATCC 17760 / DSM 23089 / LMG 22485 / NCIMB 9086 / R18194 / 383): kynB (Q39DG4)
- Burkholderia mallei (strain ATCC 23344): kynB (Q62M97)
- Burkholderia mallei (strain NCTC 10229): kynB (A2S926)
- Burkholderia mallei (strain NCTC 10247): kynB (A3MHE3)
- Burkholderia mallei (strain SAVP1): kynB (A1V195)
- Burkholderia multivorans (strain ATCC 17616 / 249): kynB (A9AGH3)
- Burkholderia orbicola (strain AU 1054): kynB (Q1BU36)
- Burkholderia orbicola (strain MC0-3): kynB (B1JXI7)
- Burkholderia pseudomallei (strain 1106a): kynB (A3NS57)
- Burkholderia pseudomallei (strain 1710b): kynB (Q3JVD6)
- Burkholderia pseudomallei (strain 668): kynB (A3N6H4)
- Burkholderia pseudomallei (strain K96243): kynB (Q63WP3)
- Burkholderia thailandensis (strain ATCC 700388 / DSM 13276 / CCUG 48851 / CIP 106301 / E264): kynB (Q2T0N2)
- Burkholderia vietnamiensis (strain G4 / LMG 22486) (Burkholderia cepacia (strain R1808)): kynB (A4JHD7)
- Candida albicans (strain SC5314 / ATCC MYA-2876) (Yeast): BNA7 (Q59ZV4)
- Cupriavidus metallidurans (strain ATCC 43123 / DSM 2839 / NBRC 102507 / CH34) (Ralstonia metallidurans): kynB (P0C8P4)
- Cupriavidus necator (strain ATCC 17699 / DSM 428 / KCTC 22496 / NCIMB 10442 / H16 / Stanier 337) (Ralstonia eutropha): kynB (Q0K7X9)
- Cupriavidus pinatubonensis (strain JMP 134 / LMG 1197) (Cupriavidus necator (strain JMP 134)): kynB (Q474J5)
- Cupriavidus taiwanensis (strain DSM 17343 / BCRC 17206 / CCUG 44338 / CIP 107171 / LMG 19424 / R1) (Ralstonia taiwanensis (strain LMG 19424)): kynB (B3R5Q1)
- Danio rerio (Zebrafish) (Brachydanio rerio): afmid (Q566U4)
- Debaryomyces hansenii (strain ATCC 36239 / CBS 767 / BCRC 21394 / JCM 1990 / NBRC 0083 / IGC 2968) (Yeast) (Torulaspora hansenii): BNA7 (Q6BT11)
- Deinococcus geothermalis (strain DSM 11300 / CIP 105573 / AG-3a): kynB (Q1IY56)
- Delftia acidovorans (strain DSM 14801 / SPH-1): kynB (A9BVE1)
- Drosophila melanogaster (Fruit fly): KFase (Q9VMC9)
- Eremothecium gossypii (strain ATCC 10895 / CBS 109.51 / FGSC 9923 / NRRL Y-1056) (Yeast) (Ashbya gossypii): BNA7 (Q759T3)
- Erythrobacter litoralis (strain HTCC2594): kynB (Q2N5X0)
- Geobacillus thermodenitrificans (strain NG80-2): kynB (A4IT60)
- Homo sapiens (Human): AFMID (Q63HM1)
- Maricaulis maris (strain MCS10) (Caulobacter maris): kynB (Q0APM5)
- Meyerozyma guilliermondii (strain ATCC 6260 / CBS 566 / DSM 6381 / JCM 1539 / NBRC 10279 / NRRL Y-324) (Yeast) (Candida guilliermondii): BNA7 (A5DNX8)
- Mus musculus (Mouse): Afmid (Q8K4H1)
- Paraburkholderia phymatum (strain DSM 17167 / CIP 108236 / LMG 21445 / STM815) (Burkholderia phymatum): kynB (B2JDS4)
- Paraburkholderia phytofirmans (strain DSM 17436 / LMG 22146 / PsJN) (Burkholderia phytofirmans): kynB (B2SY84)
- Paraburkholderia xenovorans (strain LB400): kynB (Q13UP0)
- Paracidovorax citrulli (strain AAC00-1) (Acidovorax citrulli): kynB (A1TLB1)
- Polaromonas naphthalenivorans (strain CJ2): kynB (A1VRN9)
- Polaromonas sp. (strain JS666 / ATCC BAA-500): kynB (Q126P9)
- Pseudomonas aeruginosa (strain ATCC 15692 / DSM 22644 / CIP 104116 / JCM 14847 / LMG 12228 / 1C / PRS 101 / PAO1): kynB (Q9I234)
- Pseudomonas aeruginosa (strain UCBPP-PA14): kynB (Q02LM8)
- Pseudomonas fluorescens: kynB (Q84HF4)
- Pseudomonas fluorescens (strain ATCC BAA-477 / NRRL B-23932 / Pf-5): kynB (Q4KIP4)
- Pseudomonas paraeruginosa (strain DSM 24068 / PA7) (Pseudomonas aeruginosa (strain PA7)): kynB (A6V681)
- Ralstonia nicotianae (strain ATCC BAA-1114 / GMI1000) (Ralstonia solanacearum): kynB (Q8Y1D0)
- Ralstonia pickettii (strain 12J): kynB (B2U7J9)
- Saccharomyces cerevisiae (strain ATCC 204508 / S288c) (Baker's yeast): BNA7 (Q04066)
- Salinibacter ruber (strain DSM 13855 / M31): kynB (Q2S2F5)
- Salmo salar (Atlantic salmon): afmid (B5XB27)
- Scheffersomyces stipitis (strain ATCC 58785 / CBS 6054 / NBRC 10063 / NRRL Y-11545) (Yeast) (Pichia stipitis): BNA7 (A3GGU3)
- Sphingopyxis alaskensis (strain DSM 13593 / LMG 18877 / RB2256) (Sphingomonas alaskensis): kynB (Q1GTB8)
- Vanderwaltozyma polyspora (strain ATCC 22028 / DSM 70294 / BCRC 21397 / CBS 2163 / NBRC 10782 / NRRL Y-8283 / UCD 57-17) (Kluyveromyces polysporus): BNA7 (A7TJ85)

This is EC 3.5.1.9, arylformamidase.
Other names: formylase; formylkynureninase; kynurenine formamidase
Class: Hydrolases (EC 3.-.-.-) > Acting on carbon-nitrogen bonds, other than peptide bonds (EC 3.5.-.-) > In linear amides (EC 3.5.1.-)
Comments:
- Also acts on other aromatic formylamines.
